Xpo6 (MGI:MGI:2429950)
GO-CAM causal activity model. Organism: Mus musculus.

Annotated activities:
- Xpo6 acts causally upstream of or within protein export from nucleus [GO_REF:0000008]
Other statements:
- Xpo6 (part of protein-containing complex) [PMID 28246125]